volatile benzenoid biosynthesis I (ester formation)

4 reactions in ModelSEED biochemistry, ordered through shared intermediates.

1. benzoyl-CoA:benzyl alcohol O-benzoyltransferase (rxn16369): Benzoyl-CoA + Phenylcarbinol <=> CoA + Benzyl benzoate. EC 2.3.1.196; dG'0 -1.7 +/- 0.6 kcal/mol (eQuilibrator)
2. RXN-6722.c (rxn24198): S-Adenosyl-homocysteine + methylbenzoate => S-Adenosyl-L-methionine + Benzoate. EC 2.1.1.273
3. RXN-6723.c (rxn24199): S-Adenosyl-L-methionine + SALC <=> S-Adenosyl-homocysteine + Methyl salicylate. EC 2.1.1.274
4. RXN-6762.c (rxn24202): Acetyl-CoA + Phenylcarbinol <=> CoA + benzylacetate. EC 2.3.1.224, 2.3.1.84; dG'0 -0.2 +/- 0.5 kcal/mol (eQuilibrator)

Classes: Aromatic Compound Biosynthesis